isobutanal (cpd24683) in ModelSEED biochemistry

formula C4H8O, charge 0, mass 72.0; SMILES CC(C)C=O; InChIKey AMIMRNSIRUDHCM-UHFFFAOYSA-N

Synonyms: 2-methylpropionaldehyde; alpha-methylpropionaldehyde; isobutylaldehyde; isobutyraldehyde; isobutyric aldehyde

MetaCyc CPD-7000; ChEBI 48943

Formed in:
- H+ + 3-Methyl-2-oxobutanoate => CO2 + isobutanal (rxn24344, EC 4.1.1.1, 4.1.1.72)
- NAD + Isobutyl alcohol <=> NADH + H+ + isobutanal (rxn24352, EC 1.1.1.1)
- NADP + n-Butanol <=> NADPH + H+ + isobutanal (rxn35740, EC 1.1.1.71)
- NAD + n-Butanol <=> NADH + H+ + isobutanal (rxn35741, EC 1.1.1.71)
- NADP + 1-methyl-1-propanol <=> NADPH + H+ + isobutanal (rxn36048, EC 1.1.1.71)
- NAD + 1-methyl-1-propanol <=> NADH + H+ + isobutanal (rxn36049, EC 1.1.1.71)
- NADP + Isobutyl alcohol <=> NADPH + H+ + isobutanal (rxn44188)
Consumed in:
- H2O + NADP + isobutanal => NADPH + 2 H+ + Butyrate (rxn36392, EC 1.2.1.5)
- H2O + NAD + isobutanal => NADH + 2 H+ + Butyrate (rxn36393, EC 1.2.1.5)
- NAD + CoA + isobutanal <=> NADH + H+ + Isobutyryl-CoA (rxn42231, EC 1.2.1.10)
- L-Alanine + isobutanal <=> Pyruvate + Isobutylamine (rxn44533)